# (Glc)1 (GlcNAc)2 (Man)7
KEGG glycan G04797

Properties
  Mass: 1721.5
  Composition: (Glc)1 (GlcNAc)2 (Man)7

Cross-references
  CCSD
  GlyTouCan: G08060JF
  JCGGDB: JCGG-STR011208
